Relations of Homo sapiens SRSF2 in PhosphoSitePlus, through Pathway Commons

SRSF2 has its phosphorylation controlled by PRKACA [PMID 24037441]; PRKACB [PMID 24037441].